Curated chemical-gene interactions, Comparative Toxicogenomics Database
Organism: Homo sapiens

The compound results in increased expression of protein:
- CASP3, CASP8, CASP9, CCNB1, CDK1 (PMID 23212307)

The compound results in increased phosphorylation of protein:
- BCL2 (PMID 23212307)

The compound results in decreased activity of protein:
- RAF1 (PMID 23212307)

Interactions in context:
- pyrazolanthrone inhibits the reaction [the compound results in increased phosphorylation of BCL2 protein] (PMID 23212307)
- pyrazolanthrone inhibits the reaction [the compound results in increased expression of CASP3 protein] (PMID 23212307)
- pyrazolanthrone inhibits the reaction [the compound results in increased expression of CASP8 protein] (PMID 23212307)
- pyrazolanthrone inhibits the reaction [the compound results in increased expression of CASP9 protein] (PMID 23212307)
- pyrazolanthrone inhibits the reaction [the compound results in increased expression of CCNB1 protein] (PMID 23212307)
- pyrazolanthrone inhibits the reaction [the compound results in increased expression of CDK1 protein] (PMID 23212307)

Effects on cell and tissue processes:
- the compound affects ERK1 and ERK2 cascade, in Mouth, Cell Line, Tumor (PMID 23212307)
- the compound affects JNK cascade, in Mouth, Cell Line, Tumor (PMID 23212307)
- the compound affects mitotic spindle organization, in Mouth, Cell Line, Tumor (PMID 23212307)
- the compound affects negative regulation of Ras protein signal transduction, in Mouth, Cell Line, Tumor (PMID 23212307)
- the compound affects p38MAPK cascade, in Mouth, Cell Line, Tumor (PMID 23212307)
- the compound results in increased phosphatidylserine exposure on apoptotic cell surface, in Mouth, Cell Line, Tumor (PMID 23212307)
- the compound affects positive regulation of apoptotic process, in Mouth, Cell Line, Tumor (PMID 23212307)
- pyrazolanthrone inhibits the reaction [the compound affects positive regulation of apoptotic process], in Mouth, Cell Line, Tumor (PMID 23212307)
- the compound affects regulation of cell cycle, in Mouth, Cell Line, Tumor (PMID 23212307)
- the compound affects regulation of MAPK cascade, in Mouth, Cell Line, Tumor (PMID 23212307)

Compound: 6-(N,N-dimethylamino)-2-(naphthalene-1-yl)-4-quinazolinone (MeSH C583883)
